MNXR200667: reaction in the MetaNetX namespace

Reaction: Und-PP-[beta-D-GlcNAc-(1->4)]-MurNAc-L-Ala-gamma-D-iGln-(N6-L-Ser)-L-Lys-D-Ala-D-Ala + an L-alanyl-[tRNAPro] = Und-PP-[beta-D-GlcNAc-(1->4)]-MurNAc-L-Ala-gamma-D-iGln-(N6-L-Ser-L-Ala)-L-Lys-D-Ala-D-Ala + a tRNAAla
Not balanced or not checked.
Compounds:
- Und-PP-[beta-D-GlcNAc-(1->4)]-MurNAc-L-Ala-gamma-D-iGln-(N6-L-Ser)-L-Lys-D-Ala-D-Ala (MNXM1560216; metacycM:CPD2PTA-2), C97H160N10O27P2, charge -2, SMILES CC(=O)N[C@H]1[C@H](O[C@H]2[C@H](O[C@H](C)C(=O)N[C@@H](C)C(=O)N[C@H](CCC(=O)N[C@@H](CCCCNC(=O)[C@@H]([NH3+])CO)C(=O)N[C@H](C)C(=O)N[C@H](C)C(=O)[O-])C(N)=O)[C@@H](NC(C)=O)[C@@H](OP(=O)([O-])OP(=O)([O-])OC/C=C(/C)CC/C=C(/C)CC/C=C(/C)CC/C=C(/C)CC/C=C(/C)CC/C=C(/C)CC/C=C(/C)CC/C=C(/C)CC/C=C(\C)CC/C=C(\C)CCC=C(C)C)O[C@@H]2CO)O[C@H](CO)[C@@H](O)[C@@H]1O
- an L-alanyl-[tRNAPro] (MNXM162942; metacycM:Ala-tRNA-Pro), C31H40N12O22P3*, charge -2, SMILES [*]OP(=O)([O-])OC[C@H]1O[C@@H](N2C=CC(N)=NC2=O)[C@H](O)[C@@H]1OP(=O)([O-])OC[C@H]1O[C@@H](N2C=CC(N)=NC2=O)[C@H](O)[C@@H]1OP(=O)([O-])OC[C@H]1O[C@@H](N2C=NC3=C(N)N=CN=C32)[C@H](OC(=O)[C@H](C)[NH3+])[C@@H]1O
- Und-PP-[beta-D-GlcNAc-(1->4)]-MurNAc-L-Ala-gamma-D-iGln-(N6-L-Ser-L-Ala)-L-Lys-D-Ala-D-Ala (MNXM1560217; metacycM:CPD2PTA-4), C100H165N11O28P2, charge -2, SMILES CC(=O)N[C@H]1[C@H](O[C@H]2[C@H](O[C@H](C)C(=O)N[C@@H](C)C(=O)N[C@H](CCC(=O)N[C@@H](CCCCNC(=O)[C@H](CO)NC(=O)[C@H](C)[NH3+])C(=O)N[C@H](C)C(=O)N[C@H](C)C(=O)[O-])C(N)=O)[C@@H](NC(C)=O)[C@@H](OP(=O)([O-])OP(=O)([O-])OC/C=C(/C)CC/C=C(/C)CC/C=C(/C)CC/C=C(/C)CC/C=C(/C)CC/C=C(/C)CC/C=C(/C)CC/C=C(/C)CC/C=C(\C)CC/C=C(\C)CCC=C(C)C)O[C@@H]2CO)O[C@H](CO)[C@@H](O)[C@@H]1O
- a tRNAAla (MNXM89576; metacycM:ALA-tRNAs), C28H34N11O21P3*, charge -3, SMILES [*]OP(=O)([O-])OC[C@H]1O[C@@H](N2C=CC(N)=NC2=O)[C@H](O)[C@@H]1OP(=O)([O-])OC[C@H]1O[C@@H](N2C=CC(N)=NC2=O)[C@H](O)[C@@H]1OP(=O)([O-])OC[C@H]1O[C@@H](N2C=NC3=C(N)N=CN=C32)[C@H](O)[C@@H]1O
EC numbers: 2.3.2

The same reaction in each source database:
- MetaCyc RXN2PTA-3: Und-PP-[beta-D-GlcNAc-(1->4)]-MurNAc-L-Ala-gamma-D-iGln-(N6-L-Ser)-L-Lys-D-Ala-D-Ala + an L-alanyl-[tRNAAla] => Und-PP-[beta-D-GlcNAc-(1->4)]-MurNAc-L-Ala-gamma-D-iGln-(N6-L-Ser-L-Ala)-L-Lys-D-Ala-D-Ala + a tRNAAla + H+
